Type: protein
Organism: Homo sapiens

Targets:
- [this protein] up-regulates Differentiation (phenotype) (indirect). PMID 28137827
- [this protein] up-regulates Immune_response (phenotype) (indirect). PMID 20596954
- [this protein] up-regulates Interferon_Production (phenotype) (indirect). PMID 20596954
- [this protein] up-regulates the activity of JUN (indirect). PMID 19592489
- [this protein] up-regulates the activity of MAP3K8 (indirect). PMID 16484370
- [this protein] up-regulates the activity of NfKb-p65/p50 (complex) (indirect). PMID 7635431
- [this protein] up-regulates the activity of MYD88 by binding. PMID 22664090
- [this protein] up-regulates the activity of TICAM1 by binding. PMID 22664090
- [this protein] up-regulates TICAM2 by binding. PMID 18221795
- [this protein] up-regulates TIRAP by binding. PMID 11544529
- [this protein] up-regulates the activity of TIRAP by binding. PMID 11544529
- [this protein] up-regulates the activity of [this protein] by binding. PMID 22664090
- [this protein] up-regulates [this protein] by binding. PMID 24352680
- [this protein] up-regulates the activity of ERK1/2 (protein family) by phosphorylation. PMID 28137827
- [this protein] up-regulates the activity of JNK (protein family) by phosphorylation. PMID 28137827
- [this protein] up-regulates the activity of MAPK14 by phosphorylation. PMID 28137827
- [this protein] up-regulates the activity of p38 (protein family) by phosphorylation. PMID 28137827

Regulator: TLR4
Identifier: O00206
Protein name: Toll-like receptor 4